Possible Homo sapiens genes, matched automatically to the figure's text: IRF3, METTL3, MGA, JUN, STAT2
Possible Mus musculus genes, matched automatically to the figure's text: Irf3, Mettl3, Mga, Jun, mea, Stat2

Caption: m6A modification in SARS-CoV-2 RNA and cellular mRNA by METLL3 and RBM15, respectively, and its effect on evasion of host innate immune response by SARS-CoV-2 and host cell. (Left) After entering the host cell, the viral genome enters the replication phase, and METTL3 introduces m6A residues in viral RNA. m6A methylated SARS-CoV-2 does not bind RIG-I and induces the expression of antiviral molecules such as IFNβ. Viral infection also enhances METTL3 and RBM15, leading to enhanced host mRNA m6A methylation resulting in activation of inflammatory gene expression and programmed cell death. (Right) When antiviral molecules such as IFNβ levels increase, it leads to activation JAK-STAT pathway and interferon-stimulated gene (ISG) expression. Created with BioRender.
Paper: Epitranscriptomics of SARS-CoV-2 Infection. Amin Izadpanah, et al. Front Cell Dev Biol. 2022;10:849298. PMC9032796, F3
Pathway figure: Epitranscriptomics of SARS-CoV-2 Infection
